Protein: FKBP5 (FKBP prolyl isomerase 5)
Species: Homo sapiens
Database: PhosphoSitePlus regulatory sites
Protein type: Chaperone; EC 5.2.1.8; Isomerase
UniProt: Q13451

Modified sites with a known effect (4):
- K28 acetylation: QGEDITSkKDRGVLK | function: molecular association, regulation | process: carcinogenesis, altered; apoptosis, induced | protein binding: PHLPP (disrupted); Akt1 (disrupted) | note: induces Akt phosphorylation at S473 and enzymatic activation, regulates cancer cell sensitivity to genotoxic agents | PMID 28147277
- Y54 phosphorylation: PMIGDKVyVHYKGKL | domain FKBP_C | function: protein degradation; molecular association, regulation; ubiquitination; activity, inhibited | process: carcinogenesis, induced; autophagy, inhibited; signaling pathway regulation | protein binding: PHLPP (disrupted) | note: induces AKT phosphorylation, regulates  FKBP51-AKT-Beclin 1 pathway | PMID 34077419
- K155 acetylation: IIRRTKRkGEGYSNP | function: molecular association, regulation | process: carcinogenesis, altered; apoptosis, induced | protein binding: PHLPP (disrupted); Akt1 (disrupted) | note: induces Akt phosphorylation at S473 and enzymatic activation, regulates cancer cell sensitivity to genotoxic agents | PMID 28147277
- K422 sumoylation: KFAEQDAkEEANKAM | function: molecular association, regulation; intracellular localization | process: transcription, inhibited; signaling pathway regulation | protein binding: HSP90A (induced); GR (induced) | note: regulation of GR and Hsp90 cochaperon activity | PMID 27177020
